Pathway figure: Pathways of IGF-1 affecting bone homeostasis
Paper: The Role of Intestinal Flora in the Regulation of Bone Homeostasis. Chengxiang Li, et al. Front Cell Infect Microbiol. 2021;11:579323. PMC7994858, F4
Automatic matches of the figure's words to Homo sapiens gene names (unchecked): IGF1, MTOR

Caption: Pathways of IGF-1 affecting bone homeostasis. 1) IGF-1 acts directly on osteoblasts. 2) IGF-1 released by bone matrix activates mTOR signaling through PI3K–Akt pathway and induces the differentiation of osteoblasts.
